Lipoteichoic acid biosynthesis in Leuconostoc citreum (strain KM20)

Class: Cell wall biogenesis

Member: D-alanyl carrier protein, gene dltC (LCK_01237), UniProt B1MZW0
  Location: Cytoplasm
  Function: Carrier protein involved in the D-alanylation of lipoteichoic acid (LTA). The loading of thioester-linked D-alanine onto DltC is catalyzed by D-alanine--D-alanyl carrier protein ligase DltA. The DltC-carried D-alanyl group is further transferred to cell membrane phosphatidylglycerol (PG) by forming an ester bond, probably catalyzed by DltD. D-alanylation of LTA plays an important role in modulating the properties of the cell wall in Gram-positive bacteria, influencing the net charge of the cell wall.
  Evidence for the pathway: by sequence model
